Pathway figure: Wnt signaling pathway
Paper: New intracellular and molecular aspects in pathophysiology of colorectal cancer. Payman Ziapour, et al. Gastroenterol Hepatol Bed Bench. 2011 Spring;4(2):43-52. PMC4017408, F1
Automatic matches of the figure's words to Homo sapiens gene names (unchecked): CDH1, CTNNB1, APC, GSK3B
Automatic matches of the figure's words to Mus musculus gene names (unchecked): Cdh1, Ctnnb1, Apc

Caption: The Wnt signaling pathway. (A) In the absence of WNT binding to frizzled,dishevelled remains unactivated and β-catenin is targeted for degradtion via the adenomatous polyposis coli/axin/glycogen-synthase-kinase 3β pathway. (B) When Wnt binds to frizzled(right), dishevelled is activated and uncouples β-catenin from the adenomatous polyposis coli; β-catenin can then associate with transcription factors and mediate transcription of the target gene. PC, adenomateous polyposis coli; Dsh, dishevelled; GSK-3β, glycogen synthase kinase 3β; LEF, lymphoid enhancer-binding factor, LRP, LDL-receptor-related protein; P, phosphorylation; TCF, T-cell factor ().
